Equation: all-trans-zeaxanthin + 4 reduced [2Fe-2S]-[ferredoxin] + 2 O2 + 4 H(+) = all-trans-violaxanthin + 4 oxidized [2Fe-2S]-[ferredoxin] + 2 H2O
Left side:
- all-trans-zeaxanthin [zeaxanthin]: CHEBI:27547; formula C40H56O2, charge 0; SMILES CC1=C(/C=C/C(C)=C/C=C/C(C)=C/C=C/C=C(C)/C=C/C=C(C)/C=C/C2=C(C)C[C@@H](O)CC2(C)C)C(C)(C)C[C@H](O)C1
- 4 x reduced [2Fe-2S]-[ferredoxin]: GENERIC:10001; reactive part [2Fe-2S](1+) (CHEBI:33738)
- 4 x H(+) [hydron]: CHEBI:15378; formula H, charge 1; SMILES [H+]
- 2 x O2 [dioxygen]: CHEBI:15379; formula O2, charge 0; SMILES O=O
Right side:
- all-trans-violaxanthin: CHEBI:35288; formula C40H56O4, charge 0; SMILES CC(/C=C/C=C(C)/C=C/[C@@]12O[C@]1(C)C[C@@H](O)CC2(C)C)=C\C=C\C=C(C)\C=C\C=C(C)\C=C\[C@@]12O[C@]1(C)C[C@@H](O)CC2(C)C
- 4 x oxidized [2Fe-2S]-[ferredoxin]: GENERIC:10000; reactive part [2Fe-2S](2+) (CHEBI:33737)
- 2 x H2O [water]: CHEBI:15377; formula H2O, charge 0; SMILES O
Reaction SMILES (left to right): CC1=C(/C=C/C(C)=C/C=C/C(C)=C/C=C/C=C(C)/C=C/C=C(C)/C=C/C2=C(C)C[C@@H](O)CC2(C)C)C(C)(C)C[C@H](O)C1.S1[Fe]S[Fe+]1.S1[Fe]S[Fe+]1.S1[Fe]S[Fe+]1.S1[Fe]S[Fe+]1.O=O.O=O.[H+].[H+].[H+].[H+]>>CC(/C=C/C=C(C)/C=C/[C@@]12O[C@]1(C)C[C@@H](O)CC2(C)C)=C\C=C\C=C(C)\C=C\C=C(C)\C=C\[C@@]12O[C@]1(C)C[C@@H](O)CC2(C)C.S1[Fe+]S[Fe+]1.S1[Fe+]S[Fe+]1.S1[Fe+]S[Fe+]1.S1[Fe+]S[Fe+]1.[H]O[H].[H]O[H]
Status: approved, chemically balanced.

Enzymes curated in Swiss-Prot (8 proteins, 8 organisms):
- Capsicum annuum (Capsicum pepper): (Q96375; physiological direction left-to-right; experimental; PMID:8910532)
- Spinacia oleracea (Spinach): SOVF_077800 (A0A0K9RDW0; experimental; PMID:8521963)
- Arabidopsis thaliana (Mouse-ear cress): ZEP (Q9FGC7)
- Nicotiana plumbaginifolia (Leadwort-leaved tobacco) (Tex-Mex tobacco): ABA2 (Q40412)
- Oncidium hybrid cultivar (Orchid): ZEP (C3VEQ2)
- Oryza sativa subsp. japonica (Rice): ZEP (Q0JCU7)
- Prunus armeniaca (Apricot) (Armeniaca vulgaris): (O81360)
- Solanum lycopersicum (Tomato) (Lycopersicon esculentum): (P93236)

Literature: PMID:9624110, PMID:11506368, PMID:11058750, PMID:10890531, PMID:12844265, PMID:8521963

Enzyme classification: EC 1.14.15.21, zeaxanthin epoxidase
Gene Ontology function: GO:0052662 zeaxanthin epoxidase activity
Cross-references: MetaCyc RXN-13193; KEGG R10070
Comment: Multi-step reaction: RHEA:14937 and RHEA:24084.
Rhea entry RHEA:32443.
